2,3-bis(4-nitrophenyl)acrylonitrile
Homo sapiens, Comparative Toxicogenomics Database, MeSH C570603

2,3-bis(4-nitrophenyl)acrylonitrile results in increased expression of mRNA:
- PON1 (PMID 22197899)

Interactions in context:
- 2,3-bis(4-nitrophenyl)acrylonitrile results in increased expression of and results in increased activity of PON1 protein (PMID 22197899)
